xanthomonalisin
EC 3.4.21.101
Class: Hydrolases > Acting on peptide bonds (peptidases) > Serine endopeptidases
Also called: Xanthomonas aspartic proteinase; xanthomonapepsin; sedolisin-B

Reaction:
Cleavage of casein

Comment:
Secreted by the bacterium Xanthomonas sp. Belongs in peptidase family S53.

Orthologs:
xanthomonalisin (K05999)

History:
EC 3.4.21.101 created 1995 as EC 3.4.23.33, transferred 2001 to EC 3.4.21.101, modified 2003

References:
Oda K et al. Purification and properties of an S-PI(pepstatin Ac)-insensitive carboxyl proteinase from a Xanthomonas sp. bacterium. Agric Biol Chem 51:3073-3080 (1987)
Wlodawer A et al. Structural and enzymatic properties of the sedolisin family of serine-carboxyl peptidases. Acta Biochim Pol 50:81-102 (2003) PMID:12673349
